# Gp1ba
Organism: Mus musculus
Protein name: Platelet glycoprotein Ib alpha chain

Receptors in cell-cell communication lists:
1. Itgam+Itgb2: listed by CellChatDB v2, LIANA mouse consensus; GP1BA signalling; cell-cell contact
2. Itgam (Integrin alpha-M): listed by ConnectomeDB2025; inferred from the human pair; PMID 14530377
3. Itgb2 (Integrin beta-2): listed by ConnectomeDB2025; inferred from the human pair; PMID 14530377